Reactions with no subsystem in an organism that the file does not name
Subsystem of OptFlux repository model iBP722, a genome-scale metabolic model of an organism that the file does not name. It holds 154 reactions and 156 genes.

reaction | equation | compartment | EC | gene rule | PMID
3EAR181y | NADPH + Trans-3-cis-11-vacceoyl-[acyl-carrier protein] + H+ → NADP+ + Octadecenoyl-[acyl-carrier protein] | cytosol | 1.3.1.9 | Asuc_1067 | -
G3POAT | sn-Glycerol 3-phosphate + 0.10746 c182_c9_12_ACP + 0.41148 Hexadecanoyl-[acp] + 0.01059 Octadecanoyl-[acyl-carrier protein] + 0.03201 Octadecenoyl-[acyl-carrier protein] + 0.43846 Hexadecenoyl-[acyl-carrier protein] → Acyl-carrier protein + agl3p | cytosol | 2.3.1.15 | Asuc_1763 or Asuc_1071 | -
malonyl-[acyl-carrier protein]-methyl-ester:malonyl-[acyl-carrier protein]  C-acyltransferase | Malonyl-[acyl-carrier protein] + Malonyl-[acp] methyl ester ⇌ Acyl-carrier protein + 3-Ketoglutaryl-[acp] methyl ester + CO2 | cytosol | 2.3.1.41 | Asuc_0888 | -
3-hydroxyglutaryl-[acp]-methyl-ester:NADP+ oxidoreductase | NADPH + 3-Ketoglutaryl-[acp] methyl ester + H+ ⇌ NADP+ + 3-Hydroxyglutaryl-[acp] methyl ester | cytosol | 1.1.1.100 | Asuc_1624 or Asuc_2001 | -
3-hydroxyglutaryl-[acp]-methyl-ester hydro-lyase | 3-Hydroxyglutaryl-[acp] methyl ester → Water + Enoylglutaryl-[acp] methyl ester | cytosol | 4.2.1.59 | (Asuc_1443 or Asuc_1895) or Asuc_1926 | -
glutaryl-[acp]-methyl-ester:NADP+ oxidoreductase | NADPH + Enoylglutaryl-[acp] methyl ester + H+ ⇌ Glutaryl-[acp] methyl ester + NADP+ | cytosol | - | Asuc_1067 | -
AG3POAT | 0.10746 c182_c9_12_ACP + 0.41148 Hexadecanoyl-[acp] + 0.01059 Octadecanoyl-[acyl-carrier protein] + agl3p + 0.03201 Octadecenoyl-[acyl-carrier protein] + 0.43846 Hexadecenoyl-[acyl-carrier protein] → Phosphatidate + Acyl-carrier protein | cytosol | 2.3.1.51 | Asuc_1763 or Asuc_1071 | -
CTP:phosphatidate cytidyltransferase | Phosphatidate + CTP → Diphosphate + CDP-diacylglycerol | cytosol | 2.7.7.41 | Asuc_1966 | -
CDP-diacylglycerol:sn-glycerol-3-phosphate 3-phosphatidyltransferase | sn-Glycerol 3-phosphate + CDP-diacylglycerol → CMP + Phosphatidylglycerophosphate | cytosol | 2.7.8.5 | Asuc_1699 | -
Phosphatidylglycerophosphate phosphohydrolase | Water + Phosphatidylglycerophosphate ⇌ Orthophosphate + Phosphatidylglycerol | cytosol | 3.1.3.27 | Asuc_1485 | -
Phospholipids | 1.07489 Phosphatidylethanolamine + 0.34305 Phosphatidylglycerol → PHOSPHOLIPID | cytosol | - | - | -
Biomass | 0.142 RNA + 0.40701 Glycogen + 0.035 PEPTIDO + 0.01235 Lps c + 0.088 PHOSPHOLIPID + 0.568 PROTEIN + 0.01 CAV + 0.044 DNA → BIOMASS | cytosol | - | - | -
2 Phosphatidylglycerol <=> Cardiolipin + Glycerol | 2 Phosphatidylglycerol → Cardiolipin + Glycerol | cytosol | - | Asuc_0144 | -
CDP-diacylglycerol:L-serine 3-phosphatidyltransferase | L-Serine + CDP-diacylglycerol ⇌ Phosphatidylserine + CMP | cytosol | 2.7.8.8 | Asuc_2007 | -
Phsophatidyl-L-serine carboxy-lyase | Phosphatidylserine → CO2 + Phosphatidylethanolamine | cytosol | 4.1.1.65 | Asuc_1327 or Asuc_0719 | -
3EAR181x | NADH + Trans-3-cis-11-vacceoyl-[acyl-carrier protein] + H+ → Octadecenoyl-[acyl-carrier protein] + NAD+ | cytosol | 1.3.1.9 | Asuc_1067 | -
ATP:sulfate adenylyltransferase | Sulfate + ATP → Adenylyl sulfate + Diphosphate | cytosol | 2.7.7.4 | Asuc_1688 or Asuc_1689 | -
NADPH2:quinone oxidoreductase | 2 Quinone + NADPH + H+ ⇌ NADP+ + 2 Semiquinone | cytosol | 1.6.5.5 | Asuc_1540 | -
7,8-Dihydroneopterin + Orthophosphate <=> Dihydroneopterin phosphate + H2O | Dihydroneopterin phosphate + Water → Orthophosphate + 2-Amino-4-hydroxy-6-(D-erythro-1,2,3-trihydroxypropyl)-7,8-dihydropteridine | cytosol | 3.6.1.- | Asuc_1804 | -
D-glycero-alpha-D-manno-heptose 7-phosphate aldose-ketose-isomerase | Sedoheptulose 7-phosphate → D-glycero-alpha-D-manno-Heptose 7-phosphate | cytosol | 5.3.1.28 | UNDEFINED or Asuc_0532 | -
D-glycero-D-manno-heptose 7-phosphate aldose-ketose-isomerase | Sedoheptulose 7-phosphate → D-glycero-D-manno-Heptose 7-phosphate | cytosol | 5.3.1.28 | Asuc_0532 | -
Formyl-L-methionyl peptide amidohydrolase | Water + Formyl-L-methionyl peptide → Methionyl peptide + Formate | cytosol | 3.5.1.88 | Asuc_0112 | -
(6S)-6beta-hydroxy-1,4,5,6-tetrahydronicotinamide-adenine-dinucleotide-phosphate hydro-lyase (ADP-hydrolysing | ADP + (6S)-6beta-Hydroxy-1,4,5,6-tetrahydronicotinamide-adenine dinucleotide phosphate → AMP + NADPH + Orthophosphate | cytosol | 4.2.1.136 | Asuc_1339 | -
(2R,3S)-3-isopropylmalate:NAD+ oxidoreductase | NAD+ + (2R,3S)-3-Isopropylmalate ⇌ NADH + CO2 + H+ + 4-Methyl-2-oxopentanoate | cytosol | 1.1.1.85 | Asuc_1908 | -
5,10-methylenetetrahydrofolate:NADP+ oxidoreductase | 5,10-Methylenetetrahydrofolate + NADP+ ⇌ NADPH + 5,10-Methenyltetrahydrofolate | cytosol | 1.5.1.5 | Asuc_0763 | -
5,10-Methenyltetrahydrofolate 5-hydrolase (decyclizing) | Water + 5,10-Methenyltetrahydrofolate ⇌ 10-Formyltetrahydrofolate + H+ | cytosol | 3.5.4.9 | Asuc_0763 | -
10-Formyltetrahydrofolate:L-glutamate ligase (ADP-forming) | L-Glutamate + 10-Formyltetrahydrofolate + ATP → 10-Formyltetrahydrofolyl L-glutamate + ADP + Orthophosphate | cytosol | 6.3.2.17 | Asuc_1382 | -
CAV | 0.3863 Spermidine + 0.0128 5-Methyltetrahydrofolate + 0.0176 Nickel + 0.0128 Tetrahydrofolate + 0.0128 Siroheme + 0.0128 2-Demethylmenaquinol 8 + 0.0128 S-Adenosyl-L-methionine + 0.0186 Zinc + 0.0386 Copper + 0.1024 NAD+ + 10.637 Potassium + 0.0056 Succinyl-CoA + 0.0018 Malonyl-CoA + 0.4727 Magnesium + 0.0128 Riboflavin + 0.0064 NADP+ + 0.0001 Biotin + 0.0128 Heme + 0.709 NH4+ + 0.0128 Thiamin diphosphate + 0.2836 Chloride + 0.016 Acetyl-CoA + 0.0128 FAD + 0.2837 Calcium + 0.0377 Manganese + 0.0128 10-Formyltetrahydrofolate + 0.0128 Adenosylcobalamin + 0.0014 Co2+ + 0.0066 Molybdoenzyme molybdenum cofactor + 0.0142 [4Fe-4S] iron-sulfur cluster + 0.0128 Heme O C49H56FeN4O5 + 1.9058 Putrescine + 0.0128 5,10-Methylenetetrahydrofolate + 0.0128 Chorismate + 0.0128 Pyridoxal phosphate + 0.0128 Glutathione + 0.4256 Fe3+ + 0.0128 Menaquinone + 0.0014 [2Fe-2S] iron-sulfur cluster + 0.366 Fe2+ + 0.2364 Sulfate + 0.0096 CoA → CAV | cytosol | - | - | -
3EAR161x | NADH + H+ + Trans-3-cis-9-palmitoleoyl-[acyl-carrier protein] → NAD+ + Hexadecenoyl-[acyl-carrier protein] | cytosol | 1.3.1.9 | Asuc_1067 | -
Salicin 6-phosphate glucohydrolase | Water + Salicin 6-phosphate ⇌ beta-D-Glucose 6-phosphate + Salicyl alcohol | cytosol | 3.2.1.86 | Asuc_0973 | -
alpha-D-Glucose 6-phosphate ketol-isomerase | D-Glucose 6-phosphate ⇌ beta-D-Glucose 6-phosphate | cytosol | 5.1.3.15 | Asuc_1106 | -
3EAR161y | NADPH + H+ + Trans-3-cis-9-palmitoleoyl-[acyl-carrier protein] → NADP+ + Hexadecenoyl-[acyl-carrier protein] | cytosol | 1.3.1.9 | Asuc_1067 | -
4-hydroxy-2-oxoglutarate glyoxylate-lyase (pyruvate-forming) | D-4-Hydroxy-2-oxoglutarate ⇌ Glyoxylate + Pyruvate | cytosol | 4.1.3.16 | (Asuc_0152 or Asuc_1471) or Asuc_0374 | -
2-Dehydro-3-deoxy-L-rhamnonate <=> (S)-Lactaldehyde + Pyruvate | 2-Dehydro-3-deoxy-L-rhamnonate ⇌ (S)-Lactaldehyde + Pyruvate | cytosol | - | Asuc_1651 | -
L-Alanine:2-oxoglutarate aminotransferase | 2-Oxoglutarate + L-Alanine ⇌ L-Glutamate + Pyruvate | cytosol | 2.6.1.2 | Asuc_0783 | -
UDP-2-acetamido-3-amino-2,3-dideoxy-alpha-D-glucuronate:2-oxoglutarate aminotransferase | L-Glutamate + UDP-2-acetamido-2-deoxy-alpha-D-ribo-hex-3-uluronate ⇌ UDP-2-acetamido-3-amino-2,3-dideoxy-alpha-D-glucuronate + 2-Oxoglutarate | cytosol | 2.6.1.98 | Asuc_0108 | -
2-oxoglutarate:[dihydrolipoyllysine-residue succinyltransferase]-lipoyllysine 2-oxidoreductase (decarboxylating, acceptor-succinylating) | 2-Oxoglutarate + Enzyme N6-(lipoyl)lysine ⇌ [Dihydrolipoyllysine-residue succinyltransferase] S-succinyldihydrolipoyllysine + CO2 | cytosol | 1.2.4.2 | Asuc_1567 | -
succinyl-CoA:enzyme N6-(dihydrolipoyl)lysine S-succinyltransferase | Enzyme N6-(dihydrolipoyl)lysine + Succinyl-CoA ⇌ [Dihydrolipoyllysine-residue succinyltransferase] S-succinyldihydrolipoyllysine + CoA | cytosol | 2.3.1.61 | Asuc_1566 | -
L-2,4-diaminobutyrate:2-oxoglutarate 4-aminotransferase | L-Glutamate + L-Aspartate 4-semialdehyde ⇌ L-2,4-Diaminobutanoate + 2-Oxoglutarate | cytosol | 2.6.1.76 | Asuc_1495 | -
N2-acetyl-L-2,4-diaminobutanoate amidohydrolase | Water + N-alpha-Acetyl-L-2,4-diaminobutyrate ⇌ L-2,4-Diaminobutanoate + Acetate | cytosol | 3.5.1.- | Asuc_0856 | -
L-2,4-diaminobutanoate carboxy-lyase | L-2,4-Diaminobutanoate → CO2 + 1,3-Diaminopropane | cytosol | 4.1.1.86 | Asuc_1359 or Asuc_1496 | -
Acetyl-CoA:citrate CoA-transferase | Acetyl-CoA + Citrate ⇌ (3S)-Citryl-CoA + Acetate | cytosol | 2.8.3.10 | (Asuc_1195 or Asuc_1194) or Asuc_1196 | -
(5-Glutamyl)-peptide:amino-acid 5-glutamyltransferase | L-Glutamate + 3-Cyano-L-alanine ⇌ Water + gamma-Glutamyl-beta-cyanoalanine | cytosol | 2.3.2.2 | Asuc_1161 | -
(5-Glutamyl)-peptideamino-acid 5-glutamyltransferase | L-Glutamate + 3-Cyano-L-alanine ⇌ gamma-Glutamyl-beta-aminopropiononitrile + Water + CO2 | cytosol | 2.3.2.2 | Asuc_1161 | -
GLUTRRS | L-Glutamate + NADPH + ATP + H+ → AMP + Diphosphate + NADP+ + (S)-4-Amino-5-oxopentanoate | cytosol | - | Asuc_1116 or Asuc_0555 | -
chorismate:L-glutamine aminotransferase | Chorismate + L-Glutamine ⇌ L-Glutamate + 4-Amino-4-deoxychorismate | cytosol | - | - | -
Protein | 0.40834 L-Glutamate + 0.44393 L-Serine + 0.43119 L-Asparagine + 0.41617 L-Proline + 1.78648 Glycine + 0.27463 L-Phenylalanine + 0.50404 L-Threonine + 0.14733 L-Methionine + 0.76211 L-Valine + 0.14094 L-Histidine + 0.53462 L-Lysine + 43.24 ATP + 0.15327 L-Cysteine + 1.48319 L-Alanine + 0.05663 L-Tryptophan + 33.19 Water + 0.42752 L-Aspartate + 0.15082 L-Tyrosine + 0.48144 L-Isoleucine + 0.41146 L-Glutamine + 0.28129 L-Arginine + 0.76082 L-Leucine → 43.24 ADP + 43.24 Orthophosphate + PROTEIN + 43.24 H+ | cytosol | - | - | -
2-Hydroxy-3-oxopropanoate + Pyruvate <=> 2-Dehydro-3-deoxy-D-glucarate | 2-Hydroxy-3-oxopropanoate + Pyruvate ⇌ 2-Dehydro-3-deoxy-D-glucarate | cytosol | 4.1.2.20 | Asuc_1859 | -
5-Dehydro-4-deoxy-D-glucarate tartronate-semialdehyde-lyase | 5-Dehydro-4-deoxy-D-glucarate ⇌ 2-Hydroxy-3-oxopropanoate + Pyruvate | cytosol | 4.1.2.20 | Asuc_1859 | -
(R)-Glycerate:NADP+ oxidoreductase | NADPH + 2-Hydroxy-3-oxopropanoate + H+ → D-Glycerate + NADP+ | cytosol | 1.1.1.60 | Asuc_1858 | -
D-Glyceraldehyde:NAD+ oxidoreductase | D-Glyceraldehyde + Water + NAD+ ⇌ NADH + D-Glycerate + H+ | cytosol | 1.2.1.3 | Asuc_1065 | -
L-aspartate-4-semialdehyde hydro-lyase [adding pyruvate and cyclizing | L-Aspartate 4-semialdehyde + Pyruvate → (2S,4S)-4-Hydroxy-2,3,4,5-tetrahydrodipicolinate + Water | cytosol | 4.3.3.7 | Asuc_0017 | -
2,3,4,5-tetrahydrodipicolinate:NAD+ 4-oxidoreductase | NADH + (2S,4S)-4-Hydroxy-2,3,4,5-tetrahydrodipicolinate + H+ → Water + NAD+ + 2,3,4,5-Tetrahydrodipicolinate | cytosol | 1.17.1.8 | Asuc_1483 | -
2,3,4,5-tetrahydrodipicolinate:NADP+ 4-oxidoreductase | NADPH + (2S,4S)-4-Hydroxy-2,3,4,5-tetrahydrodipicolinate + H+ → Water + NADP+ + 2,3,4,5-Tetrahydrodipicolinate | cytosol | 1.17.1.8 | Asuc_1483 | -
UDP-N-acetylmuramoyl-L-alanyl-D-glutamyl-L-lysine:alanyl-D-alanine ligase (ADP-forming) | UDP-N-acetylmuramoyl-L-alanyl-gamma-D-glutamyl-L-lysine + D-Alanyl-D-alanine + ATP → UDPMurAc(oyl-L-Ala-D-gamma-Glu-L-Lys-D-Ala-D-Ala) + ADP + Orthophosphate | cytosol | 6.3.2.10 | Asuc_1936 | -
5-Hydroxyindoleacetaldehyde:NAD+ oxidoreductase | Water + 5-Hydroxyindoleacetaldehyde + NAD+ ⇌ NADH + 5-Hydroxyindoleacetate + H+ | cytosol | 1.2.1.3 | Asuc_1065 | -
Indole-3-acetaldehyde:NAD+ oxidoreductase | Water + NAD+ + Indole-3-acetaldehyde ⇌ NADH + Indole-3-acetate + H+ | cytosol | 1.2.1.3 | Asuc_1065 | -
Imidazole acetaldehyde:NAD+ oxidoreductase | Imidazole-4-acetaldehyde + Water + NAD+ ⇌ NADH + H+ + Imidazole-4-acetate | cytosol | 1.2.1.3 | Asuc_1065 | -
Nicotinate D-ribonucleotide phosphohydrolase | Water + Nicotinate D-ribonucleotide → Orthophosphate + Nicotinate D-ribonucleoside | cytosol | 3.1.3.5 | Asuc_1925 | -
5-Methyltetrahydropteroyltri-L-glutamate:L-homocysteine S-methyltransferase | 5-Methyltetrahydropteroyltri-L-glutamate + Homocysteine → L-Methionine + Tetrahydropteroyltri-L-glutamate | cytosol | 2.1.1.14 | Asuc_1191 or Asuc_0713 | -
Formate acetyltransferase-glycine dihydroflavodoxin:S-adenosyl-L-methionine oxidoreductase (S-adenosyl-L-methionine cleaving) | [Formate C-acetyltransferase]-glycine + Dihydroflavodoxin + S-Adenosyl-L-methionine ⇌ [Formate C-acetyltransferase]-glycin-2-yl radical + L-Methionine + 5'-Deoxyadenosine + Flavodoxin semiquinone | cytosol | 1.97.1.4 | Asuc_0567 | -
Glycerophosphodiester glycerophosphohydrolase | Glycerophosphodiester + Water → sn-Glycerol 3-phosphate + Alcohol | cytosol | 3.1.4.46 | Asuc_0592 | -
GLYCDHmq | sn-Glycerol 3-phosphate + Menaquinone → Glycerone phosphate + Menaquinol | cytosol | 1.1.5.3 | (Asuc_0204 or Asuc_0203) or Asuc_0205 | -
sn-Glycerol-3-phosphate:NAD+ 2-oxidoreductase | NADH + Glycerone phosphate + H+ → sn-Glycerol 3-phosphate + NAD+ | cytosol | 1.1.1.94 | Asuc_0385 | -
FADSD182c9_12 | Nitrate + Octadecanoyl-[acyl-carrier protein] + Menaquinol → Nitrite + c182_c9_12_ACP + Water + Menaquinone | cytosol | 1.14.19.- | - | -
protoporphyrinogen IX:menaquinone oxidoreductase | Protoporphyrinogen IX + 3 Menaquinone → Protoporphyrin + 3 Menaquinol | cytosol | 1.3.5.3 | Asuc_0513 | -
DHORDHmq | (S)-Dihydroorotate + Menaquinone ⇌ Orotate + Menaquinol | cytosol | 1.3.5.2 | Asuc_1385 | -
ammonia:ferricytochrome-c oxidoreductase | Nitrite + 6 Ferrocytochrome c + 6 H+ → NH4+ + 2 Water + 6 Ferricytochrome c | cytosol | 1.7.2.2 | ((Asuc_0705 or Asuc_0704) or Asuc_0707) or Asuc_0706 | -
3-Dehydro-L-gulonate:NADP+ 2-oxidoreductase | NADPH + (4R,5S)-4,5,6-Trihydroxy-2,3-dioxohexanoate + H+ → NADP+ + 3-Dehydro-L-gulonate | cytosol | 1.1.1.130 | Asuc_0268 | -
decenoyl-[acyl-carrier-protein] delta2-trans-delta3-cis-isomerase | trans-Dec-2-enoyl-[acp] ⇌ cis-3-Decenoyl-[acyl-carrier protein] | cytosol | 5.3.3.14 | (Asuc_1443 or Asuc_1895) or Asuc_1926 | -
NADH:acceptor oxidoreductase | NADH + Acceptor + H+ ⇌ Reduced acceptor + NAD+ | cytosol | 1.6.99.3 | Asuc_1980 | -
3-aminopropanal:NAD+ oxidoreductase | 3-Aminopropanal + Water + NAD+ ⇌ NADH + beta-Alanine + H+ | cytosol | 1.2.1.3 | Asuc_1065 | -
2-Propyn-1-al:NAD+ oxidoreductase | Water + 2-Propynal + NAD+ ⇌ NADH + Propynoate + H+ | cytosol | 1.2.1.3 | Asuc_1065 | -
N4-Acetylaminobutanal:NAD+ oxidoreductase | Water + NAD+ + N4-Acetylaminobutanal ⇌ NADH + 4-Acetamidobutanoate + H+ | cytosol | 1.2.1.3 | Asuc_1065 | -
D-Glucono-1,5-lactone lactonohydrolase | Water + D-Glucono-1,5-lactone → D-Gluconic acid | cytosol | 3.1.1.17 | Asuc_1854 | -
D-glycero-alpha-D-manno-heptose 1,7-bisphosphate 7-phosphohydrolase | Water + D-glycero-alpha-D-manno-Heptose 1,7-bisphosphate → Orthophosphate + D-glycero-alpha-D-manno-Heptose 1-phosphate | cytosol | - | Asuc_0031 | -
2-Dehydro-3-deoxy-D-gluconate:NAD+ 5-oxidoreductase | 2-Dehydro-3-deoxy-D-gluconate + NAD+ ⇌ NADH + (4S)-4,6-Dihydroxy-2,5-dioxohexanoate + H+ | cytosol | 1.1.1.127 | Asuc_1474 | -
myo-inositol-phosphate phosphohydrolase | myo-Inositol phosphate + Water ⇌ Orthophosphate + myo-Inositol | cytosol | 3.1.3.25 | Asuc_0861 | -
UDP-alpha-D-galactose:undecaprenyl-phosphate galactose phosphotransferase | di-trans,poly-cis-Undecaprenyl phosphate + UDP-alpha-D-galactose ⇌ alpha-D-Galactosyl-diphosphoundecaprenol + UMP | cytosol | 2.7.8.6 | Asuc_0822 | -
ethylnitronate:oxygen 2-oxidoreductase (nitrite-forming) | Oxygen + Ethylnitronate + Reduced FMN → Nitrite + Water + FMN + Acetaldehyde | cytosol | 1.13.12.16 | Asuc_1658 | -
(2E)-Octadecenoyl-[acp] + NADH + H+ <=> Octadecanoyl-[acyl-carrier protein] + NAD+ | NADH + (2E)-Octadecenoyl-[acp] + H+ ⇌ Octadecanoyl-[acyl-carrier protein] + NAD+ | cytosol | - | Asuc_1067 | -
5'-ribonucleotide phosphohydrolase | 5'-Ribonucleotide + Water ⇌ Orthophosphate + Ribonucleoside | cytosol | 3.1.3.5 | Asuc_1925 | -
4-Carboxymuconolactone carboxy-lyase | 2-Carboxy-2,5-dihydro-5-oxofuran-2-acetate → 2-Oxo-2,3-dihydrofuran-5-acetate + CO2 | cytosol | 4.1.1.44 | (Asuc_1289 or Asuc_1308) or Asuc_2073 | -
Xanthosine 5'-phosphate phosphohydrolase | Xanthosine 5'-phosphate + Water → Xanthosine + Orthophosphate | cytosol | 3.1.3.5 | Asuc_1925 or Asuc_0562 | -
(S)-4-Hydroxymandelate racemase | (S)-4-Hydroxymandelate ⇌ (R)-4-Hydroxymandelate | cytosol | 5.1.2.2 | Asuc_0213 | -
protoporphyrinogen-IX:oxygen oxidoreductase | 3 Oxygen + Protoporphyrinogen IX → Protoporphyrin + 3 Hydrogen peroxide | cytosol | 1.3.3.4 | Asuc_0353 | -
R-S-Cysteinylglycine + H2O <=> S-Substituted L-cysteine + Glycine | R-S-Cysteinylglycine + Water → S-Substituted L-cysteine + Glycine | cytosol | 3.4.11.2 | Asuc_1384 | -
UDP-N-acetyl-D-glucosamine:1D-myo-inositol 3-phosphate alpha-D-glycosyltransferase | 1D-myo-Inositol 3-phosphate + UDP-N-acetyl-alpha-D-glucosamine ⇌ 1-O-(2-Acetamido-2-deoxy-alpha-D-glucopyranosyl)-1D-myo-inositol 3-phosphate + UDP | cytosol | 2.4.1.250 | Asuc_0058 | -
8-oxo-dGTP diphosphohydrolase | 8-Oxo-dGTP + Water ⇌ Diphosphate + 8-Oxo-dGMP | cytosol | 3.6.1.55 | Asuc_2020 | -
5-Methylcytosine aminohydrolase | Water + 5-Methylcytosine ⇌ NH4+ + Thymine | cytosol | 3.5.4.1 | Asuc_1190 | -
purine-nucleoside:phosphate ribosyltransferase | N-D-Ribosylpurine + Orthophosphate → Purine + alpha-D-Ribose 1-phosphate | cytosol | 2.4.2.1 | Asuc_0624 | -
NADPH:quinone oxidoreductase | Quinone + NADPH + H+ → a Hydroquinone + NADP+ | cytosol | 1.6.5.2 | Asuc_1532 | -
NADH:quinone oxidoreductase | NADH + Quinone + H+ → a Hydroquinone + NAD+ | cytosol | 1.6.5.2 | Asuc_1532 | -
D-Glucuronolactone:NAD+ oxidoreductase | 2 Water + D-Glucuronolactone + NAD+ ⇌ NADH + D-Glucarate + H+ | cytosol | 1.2.1.3 | Asuc_1065 | -
D-Glucarate hydro-lyase | D-Glucarate → Water + 5-Dehydro-4-deoxy-D-glucarate | cytosol | 4.2.1.40 | Asuc_1852 or Asuc_1847 | -
octanoyl-[acp]:protein N6-octanoyltransferase | Apoprotein + Octanoyl-[acp] → Acyl-carrier protein + Protein N6-(octanoyl)lysine | cytosol | 2.3.1.181 | Asuc_0702 | -
protein N6-(octanoyl)lysine:sulfur sulfurtransferase | 2 Sulfur donor + 2 S-Adenosyl-L-methionine + Protein N6-(octanoyl)lysine → Protein N6-(lipoyl)lysine + 2 L-Methionine + 2 5'-Deoxyadenosine | cytosol | 2.8.1.8 | Asuc_0703 | -
Acyl phosphate phosphohydrolase | Acyl phosphate + Water ⇌ Orthophosphate + Carboxylate | cytosol | 3.6.1.7 | Asuc_1003 | -
L-Lysine 2,3-aminomutase | L-Lysine ⇌ (3S)-3,6-Diaminohexanoate | cytosol | 5.4.3.2 | Asuc_2106 | -
4-(4-deoxy-alpha-D-galact-4-enuronosyl)-D-galacturonate lyase | 4-(4-Deoxy-alpha-D-gluc-4-enuronosyl)-D-galacturonate ⇌ 2 5-Dehydro-4-deoxy-D-glucuronate | cytosol | 4.2.2.6 | Asuc_1467 | -
RNA | 0.81352 UTP + 0.88804 GTP + 7.4521 Water + 0.60859 CTP + 7.4521 ATP → RNA + 3.10504 Diphosphate + 6.65721 ADP + 6.65721 Orthophosphate + 9.76225 H+ | cytosol | 2.7.7.6 | (((Asuc_0040 or Asuc_0041) or Asuc_0484) or Asuc_1025) or Asuc_1834 | -
L-ornithine carboxy-lyase (putrescine-forming) | L-Ornithine → CO2 + Putrescine | cytosol | - | - | -
S-adenosylmethioninamine:putrescine 3-aminopropyltransferase | S-Adenosylmethioninamine + Putrescine → Spermidine + 5'-Methylthioadenosine | cytosol | - | - | -
2'-Deoxyadenosine 5'-triphosphate:oxydized-thioredoxin 2'-oxidoreductase | ATP + Thioredoxin → Thioredoxin disulfide + Water + dATP | cytosol | 1.17.4.2 | Asuc_1407 | -
DNA | 0.828 dCTP + 0.828 dGTP + 11.04 Water + 0.79553 dATP + 11.04 ATP + 0.79553 dTTP → 3.24706 Diphosphate + 11.04 ADP + 11.04 Orthophosphate + 11.04 H+ + DNA | cytosol | 2.7.7.7 | ((((((((Asuc_0002 or Asuc_0021) or Asuc_0746) or Asuc_0875) or Asuc_0932) or Asuc_0971) or Asuc_1058) or Asuc_1452) or Asuc_1862) or Asuc_1866 | -
UDP-N-acetyl-2-amino-2-deoxy-alpha-D-glucuronate:NAD+ 3-oxidoreductase | UDP-N-acetyl-2-amino-2-deoxy-D-glucuronate + NAD+ ⇌ NADH + UDP-2-acetamido-2-deoxy-alpha-D-ribo-hex-3-uluronate + H+ | cytosol | 1.1.1.335 | Asuc_0110 | -
S-adenosyl-L-methionine carboxy-lyase [(5-deoxy-5-adenosyl)(3-aminopropyl)methylsulfonium-forming] | S-Adenosyl-L-methionine + H+ → S-Adenosylmethioninamine + CO2 | cytosol | - | - | -
D-Gluconate:NAD+ 5-oxidoreductase | NADH + 5-Dehydro-D-gluconate + H+ → D-Gluconic acid + NAD+ | cytosol | 1.1.1.69 | Asuc_1156 | -
6-phospho-beta-D-glucosyl-(1->4)-D-glucose 6-phosphoglucohydrolase | Water + 6-Phospho-beta-D-glucosyl-(1,4)-D-glucose → D-Glucose 6-phosphate + D-Glucose | cytosol | 3.2.1.86 | Asuc_0973 | -
D-glucose 1-epimerase | D-Glucose ⇌ beta-D-Glucose | cytosol | 5.1.3.3 | Asuc_1901 | -
pyruvate:[dihydrolipoyllysine-residue acetyltransferase]-lipoyllysine 2-oxidoreductase (decarboxylating, acceptor-acetylating) | [Dihydrolipoyllysine-residue acetyltransferase] S-acetyldihydrolipoyllysine + CO2 → Enzyme N6-(lipoyl)lysine + Pyruvate | cytosol | 1.2.4.1 | Asuc_0942 | -
enzyme N6-(dihydrolipoyl)lysine:NAD+ oxidoreductase | Enzyme N6-(dihydrolipoyl)lysine + NAD+ ⇌ NADH + Enzyme N6-(lipoyl)lysine + H+ | cytosol | 1.8.1.4 | Asuc_0944 | -
acetyl-CoA:enzyme N6-(dihydrolipoyl)lysine S-acetyltransferase | [Dihydrolipoyllysine-residue acetyltransferase] S-acetyldihydrolipoyllysine + CoA → Acetyl-CoA + Enzyme N6-(dihydrolipoyl)lysine | cytosol | 2.3.1.12 | Asuc_0943 | -
Acyl-CoA:beta-D-galactoside 6-acetyltransferase | Acetyl-CoA + beta-D-Galactoside ⇌ CoA + 6-Acetyl-beta-D-galactoside | cytosol | 2.3.1.18 | Asuc_0684 | -
Acetyl-CoA:L-homoserine O-acetyltransferase | Acetyl-CoA + L-Homoserine ⇌ O-Acetyl-L-homoserine + CoA | cytosol | 2.3.1.31 | Asuc_1733 | -
O-acetyl-L-homoserine:methanethiol 3-amino-3-carboxypropyltransferase | O-Acetyl-L-homoserine + Methanethiol → L-Methionine + Acetate | cytosol | 2.5.1.49 | Asuc_1623 | -
dethiobiotin:sulfur sulfurtransferase | 2 e- + Dethiobiotin + Sulfur donor + 2 S-Adenosyl-L-methionine + 2 H+ → 2 L-Methionine + 2 5'-Deoxyadenosine + Biotin | cytosol | 2.8.1.6 | Asuc_1132 | -
4-Hydroxybutanoic acid + NADP+ <=> Succinate semialdehyde + H+ + NADPH | NADP+ + 4-Hydroxybutanoic acid ⇌ Succinate semialdehyde + NADPH + H+ | cytosol | 1.1.1.n11 | Asuc_0552 | -
4-(phosphonooxy)threonine:NAD oxidoreductase | NAD+ + O-Phospho-4-hydroxy-L-threonine ⇌ NADH + 3-Amino-2-oxopropyl phosphate + CO2 + H+ | cytosol | 1.1.1.262 | (Asuc_1599 or Asuc_1587) or Asuc_1953 | -
LPS_biosynthesis | Di[3-deoxy-D-manno-octulosonyl]-lipid A + UDP-alpha-D-galactose + 3 UDP-glucose + 4 ADP-L-glycero-beta-D-manno-heptose + 2 ATP → Lps c + 6 ADP + 4 UDP + 10 H+ | cytosol | - | Asuc_0573 or Asuc_1985 | -
2',3'-Cyclic AMP 3'-nucleotidohydrolase | 2',3'-Cyclic AMP + Water ⇌ 3'-AMP | cytosol | 3.1.4.16 | Asuc_0125 | -
adenosine 3'-phosphate phosphohydrolase | 3'-AMP + Water → Orthophosphate + Adenosine | cytosol | 3.1.3.6 | Asuc_0125 | -
D-ribose pyranase | beta-D-Ribopyranose ⇌ beta-D-Ribofuranose | cytosol | 5.5.1.n1 | Asuc_0194 | -
(6S)-6beta-hydroxy-1,4,5,6-tetrahydronicotinamide-adenine-dinucleotide hydro-lyase (ADP-hydrolysing | ADP + (6S)-6beta-Hydroxy-1,4,5,6-tetrahydronicotinamide-adenine dinucleotide → NADH + AMP + Orthophosphate | cytosol | 4.2.1.136 | Asuc_1339 | -
(S)-Methylmalonate semialdehyde:NAD+ oxidoreductase | 2-Methyl-3-oxopropanoate + Water + NAD+ ⇌ NADH + Methylmalonate + H+ | cytosol | 1.2.1.3 | Asuc_1065 | -
2',3'-Cyclic GMP 3'-nucleotidohydrolase | Water + 2',3'-Cyclic GMP ⇌ Guanosine 3'-phosphate | cytosol | 3.1.4.16 | Asuc_0125 | -
Guanosine 3'-phosphate phosphohydrolase | Water + Guanosine 3'-phosphate ⇌ Guanosine + Orthophosphate | cytosol | 3.1.3.6 | Asuc_0125 | -
N-Acetylmuramoyl-Ala amidohydrolase | Water + N-Acetylmuramoyl-Ala ⇌ N-Acetylmuramate + L-Alanine | cytosol | 3.5.1.28 | Asuc_1347 | -
L-cysteine:[ThiI] sulfurtransferase | [Enzyme]-cysteine + L-Cysteine ⇌ [Enzyme]-S-sulfanylcysteine + L-Alanine | cytosol | 2.8.1.7 | Asuc_0864 | -
MOSS | [Enzyme]-S-sulfanylcysteine + MoaD Protein with bound AMP → AMP + [Enzyme]-cysteine + MoaD Protein with thiocarboxylate | cytosol | 2.8.1.11 | Asuc_1377 or Asuc_1783 | -
(S)-2-Aceto-2-hydroxybutanoate:NADP+ oxidoreductase (isomerizing) | 2-Aceto-2-hydroxybutanoate ⇌ (R)-3-Hydroxy-3-methyl-2-oxopentanoate | cytosol | 1.1.1.86 | Asuc_0563 | -
(2R,3S)-3-isopropylmalate hydro-lyase (2-isopropylmaleate-forming) | (2R,3S)-3-Isopropylmalate ⇌ alpha-Isopropylmalate | cytosol | 4.2.1.33 | Asuc_1909 or Asuc_1910 | -
3EAR141y | NADPH + Trans-3-cis-7-myristoleoyl-[acyl-carrier protein] + H+ → NADP+ + Cis-tetradec-7-enoyl-[acyl-carrier protein] (n-C14:1) | cytosol | 1.3.1.9 | Asuc_1067 | -
3EAR141x | NADH + Trans-3-cis-7-myristoleoyl-[acyl-carrier protein] + H+ → Cis-tetradec-7-enoyl-[acyl-carrier protein] (n-C14:1) + NAD+ | cytosol | 1.3.1.9 | Asuc_1067 | -
adenylyl-molybdopterin:molybdate molybdate transferase (AMP-forming) | Adenylated molybdopterin + Molybdate → AMP + Water + Molybdoenzyme molybdenum cofactor | cytosol | 2.10.1.1 | Asuc_1378 | -
Methylitaconate delta2-delta3-isomerase | Methylitaconate ⇌ 2,3-Dimethylmaleate | cytosol | 5.3.3.6 | Asuc_0184 | -
2-Hydroxyglutarate + NAD+ <=> 2-Oxoglutarate + NADH + H+ | 2-Hydroxyglutarate + NAD+ → NADH + 2-Oxoglutarate + H+ | cytosol | 1.1.1.95 | Asuc_1869 | -
5-Formyltetrahydrofolate cyclo-ligase (ADP-forming) | Folinic acid + ATP + H+ → ADP + Orthophosphate + 5,10-Methenyltetrahydrofolate | cytosol | 6.3.3.2 | Asuc_0658 | -
mandelate racemase | (S)-Mandelate ⇌ (R)-Mandelate | cytosol | 5.1.2.2 | Asuc_0213 | -
ATP:1,6-anhydro-N-acetylmuramate 6-phosphotransferase | Water + ATP + 1,6-Anhydro-N-acetyl-beta-muramate → ADP + N-Acetyl-beta-muramate 6-phosphate | cytosol | 2.7.1.170 | Asuc_0258 | -
3EAR121y | Trans-3-cis-5-dodecenoyl-[acyl-carrier protein] + NADPH + H+ → Cis-dodec-5-enoyl-[acyl-carrier protein] (n-C12:1) + NADP+ | cytosol | 1.3.1.9 | Asuc_1067 | -
3EAR121x | NADH + Trans-3-cis-5-dodecenoyl-[acyl-carrier protein] + H+ → Cis-dodec-5-enoyl-[acyl-carrier protein] (n-C12:1) + NAD+ | cytosol | 1.3.1.9 | Asuc_1067 | -
S-(2-Hydroxyacyl)glutathione hydrolase | Water + S-(2-Hydroxyacyl)glutathione ⇌ Glutathione + 2-Hydroxy carboxylate | cytosol | 3.1.2.6 | Asuc_1657 or Asuc_1187 | -
RX:glutathione R-transferase | Glutathione + RX ⇌ R-S-Glutathione + Halide | cytosol | 2.5.1.18 | Asuc_1645 or Asuc_0187 | -
glutathione gamma-glutamylaminopeptidase | Glutathione + Water → L-Glutamate + Cys-Gly | cytosol | 2.3.2.2, 3.4.19.13 | Asuc_1161 | -
UDP-N-acetyl-alpha-D-glucosamine hydro-lyase | UDP-N-acetyl-alpha-D-glucosamine ⇌ Water + UDP-2-acetamido-4-dehydro-2,6-dideoxyglucose | cytosol | 4.2.1.135 | Asuc_0098 | -
dimethyallyl diphosphate:NADP+ oxidoreductase | NADPH + H+ + 1-Hydroxy-2-methyl-2-butenyl 4-diphosphate → Dimethylallyl diphosphate + Water + NADP+ | cytosol | 1.17.1.2 | Asuc_1874 | -
di-trans,poly-cis-decaprenyl-diphosphate:isopentenyl-diphosphate undecaprenylcistransferase | Isopentenyl diphosphate + di-trans,poly-cis-Decaprenyl diphosphate → Diphosphate + di-trans,poly-cis-Undecaprenyl diphosphate | cytosol | - | Asuc_1967 | -
RNAMabc | Nicotinamide-beta-riboside + ATP → Nicotinamide D-ribonucleotide + ADP | cytosol | - | Asuc_1993 or Asuc_0487 | -
Nicotinamide ribonucleotide phosphohydrolase | Nicotinamide D-ribonucleotide + Water ⇌ Nicotinamide-beta-riboside + Orthophosphate | cytosol | 3.1.3.5 | Asuc_1925 or Asuc_0562 | -
hydrogen:ferredoxin oxidoreductase | 2 Oxidized ferredoxin + Hydrogen → 2 Reduced ferredoxin + 2 H+ | cytosol | - | (((Asuc_1278 or Asuc_1277) or Asuc_1279) or Asuc_1281) or Asuc_1280 | -
(E)-4-hydroxy-3-methylbut-2-en-1-yl-diphosphate:oxidized ferredoxin oxidoreductase (hydrating) | 2 Reduced ferredoxin + 2-C-Methyl-D-erythritol 2,4-cyclodiphosphate ⇌ Water + 2 Oxidized ferredoxin + 1-Hydroxy-2-methyl-2-butenyl 4-diphosphate | cytosol | 1.17.7.1 | Asuc_2027 | -
Ferredoxin:NADP+ oxidoreductase | 2 Reduced ferredoxin + NADP+ + H+ ⇌ NADPH + 2 Oxidized ferredoxin | cytosol | - | (((Asuc_1278 or Asuc_1277) or Asuc_1279) or Asuc_1281) or Asuc_1280 | -
isopentenyl-diphosphate:NAD(P)+ oxidoreductase | NADPH + H+ + 1-Hydroxy-2-methyl-2-butenyl 4-diphosphate → Isopentenyl diphosphate + Water + NADP+ | cytosol | 1.17.1.2 | Asuc_1874 | -